Ortholog: HIV Gag or Gag-Pol polyprotein
KEGG ortholog K22951
Symbol: gag, gag-pol

[Pathways]
- Viral genome structure (map03230)
- Viral life cycle - HIV-1 (map03250)
- Virion - Human immunodeficiency virus (map03260)

[Functional classification]
- KEGG Orthology (KO) > Brite Hierarchies > Viral protein families > Viral proteins
- Viral proteins > ssRNA-RT viruses > Human immunodeficiency virus

[References]
- Shehu-Xhilaga M et al. Maintenance of the Gag/Gag-Pol ratio is important for human immunodeficiency virus type 1 RNA dimerization and viral infectivity. J Virol 75:1834-41 (2001) doi:10.1128/JVI.75.4.1834-1841.2001
- Kiguoya MW et al. Subtype-Specific Differences in Gag-Protease-Driven Replication Capacity Are Consistent with Intersubtype Differences in HIV-1 Disease Progression. J Virol 91:e00253-17 (2017) doi:10.1128/JVI.00253-17
